ALDOC: pathway-derived functional interactions
Reactome functional interaction network. Organism: Homo sapiens.

ALDOC is acted on by [expression control] POU2F1.